Organism: Syntrophomonas wolfei subsp. wolfei (strain DSM 2245B / Goettingen)

Member: S-adenosylmethionine:tRNA ribosyltransferase-isomerase, gene queA (Swol_1429), UniProt Q0AX18, EC 2.4.99.17
  7-aminomethyl-7-carbaguanosine(34) in tRNA + S-adenosyl-L-methionine = epoxyqueuosine(34) in tRNA + adenine + L-methionine + 2 H(+) [RHEA:32155]
  Location: Cytoplasm
  Evidence for the pathway: by sequence model

Pathway: tRNA-queuosine biosynthesis (trna modification) in Syntrophomonas wolfei subsp. wolfei (strain DSM 2245B / Goettingen).
